Beneficial Effects of Chinese Herbal Monomers on Ameliorating Diabetic Cardiomyopathy via Nrf2 Signaling
The Beneficial Effects of Chinese Herbal Monomers on Ameliorating Diabetic Cardiomyopathy via Nrf2 Signaling. Yiwei Gao, et al. Oxid Med Cell Longev. 2022;2022:3959390. PMC9155920, F2

The crosstalk between Nrf2 and NF-κB signaling pathway (created with BioRender.com). (a) Nrf2-dependent antioxidant genes could block TLR and TNF-dependent signaling. (b) Nrf2 and NQO1 inhibit the priming step of NLRP3, and suppress caspase-1 cleavage and IL-1β generation. (c) Keap1 could ubiquitinate IKK and be targeted by 15d-PGJ2. (d) Nrf2 and NF-κB could compete to combine with CBP. Nrf2: nuclear factor erythroid-2 related factor 2; NF-κB: nuclear factor-κB; HO-1: heme oxygenase-1; NQO1: NAD(P)H quinone dehydrogenase-1; TLR: toll-like receptors; TNFR: tumor necrosis factor receptor; NLRP3: nucleotide-binding oligomerization domain-like receptor protein 3; IL-1β: interleukin-1β; Keap1: kelch-like ECH-associated protein 1; IKK: inhibitors of NF-κB kinase; CBP: cAMP-response-element-binding protein-binding protein.

Automatic matches of the figure's words to Homo sapiens gene names (unchecked): KEAP1, MYD88, NQO1, NLRP3
Automatic matches of the figure's words to Mus musculus gene names (unchecked): Keap1, Myd88, Nqo1, Nlrp3
